Pathway figure: Proline, ornithine, and arginine metabolism and transport in plants
Paper: Biological Roles of Ornithine Aminotransferase (OAT) in Plant Stress Tolerance: Present Progress and Future Perspectives. Alia Anwar, et al. Int J Mol Sci. 2018 Nov;19(11):3681. PMC6274847, Figure 2
Automatic matches of the figure's words to Homo sapiens gene names (unchecked): OTC, CIT, PRODH2

Caption: Proline, ornithine, and arginine metabolism and transport in plants. An illustration of the components of the proline (Pro) and arginine (Arg) metabolic pathways that have been identified to date. Data were taken from previously published papers [,,,,,]. Most data were obtained from the model plant A. thaliana, but it is hypothesized that this pathway is the same in related plant species. The Pro metabolic pathway is depicted by black lines, the blue lines show the Arg pathway, and the green line shows the ornithine (Orn) pathway, which is further described in . Solid lines show cellular pathways while the dotted lines show the intracellular transport of metabolic products. Enzyme transporter proteins are depicted in blue. Glu: glutamate; Arg: arginine; Orn: ornithine; Gln: glutamine; ARG: arginase; Cit: citrulline; OTC: ornithine transcarbamylase; AS: arginosuccinate synthetase; AL: arginosuccinate lyase; ProDH: Pro dehydrogenase; Spe: spermidine; BAC: basic amino acid transporter involved in Arg and Orn exchange; ?: predicted transporters.
